A lipid-related gene of Homo sapiens (LIPID MAPS Proteome Database).

Summary: This gene encodes the fatty acid binding protein found in epidermal cells, and was first identified as being upregulated in psoriasis tissue. Fatty acid binding proteins are a family of small, highly conserved, cytoplasmic proteins that bind long-chain fatty acids and other hydrophobic ligands. FABPs may play roles in fatty acid uptake, transport, and metabolism. Polymorphisms in this gene are associated with type 2 diabetes. The human genome contains many pseudogenes similar to this locus.[provided by RefSeq, Feb 2011]
Similarity: Belongs to the calycin superfamily. Fatty-acid binding protein (FABP) family.
KEGG pathways: PPAR signaling pathway
GO function: fatty acid binding (IEA); transporter activity (IEA)
GO process: glucose metabolic process (IEA); glucose transport (IEA); phosphatidylcholine biosynthetic process (IEA); response to wounding (IEA)
Domains: Calycin; Calycin-like; Cytosolic fatty-acid binding; Lipocalin/cytosolic fatty-acid binding domain

The entry described above is FABP5, fatty acid binding protein 5 (psoriasis-associated) (Homo sapiens).